Pathway figure: Model of the functions of Jumu in filopodium formation and circulating hemocyte phagocytosis
Paper: Jumu is required for circulating hemocyte differentiation and phagocytosis in Drosophila. Yangguang Hao, et al. Cell Commun Signal. 2018;16:95. PMC6280549, F9
Text mining of the figure suggests these Drosophila melanogaster genes: NimC1, jumu, png, piwi, Dif

Caption: Model of the functions of Jumu in filopodium formation and circulating hemocyte phagocytosis. a Normal expression of Jumu maintains the levels of NimC1, Enabled and Fascin in a direct or indirect manner. Enabled and Fascin participate in filopodium formation. The phagocytosis receptor NimC1 is involved in the recognition of pathogens and the subcellular localization of Ena. b Deficiency of Jumu reduces the protein levels of NimC1, Enabled and Fascin and consequently inhibits filopodium formation and hemocyte phagocytosis. c Severe deficiency of jumu can inhibit normal hemocyte mitosis and result in enlarged multinucleated hemocytes. The loss of jumu may control the cell cycle and mitosis process by affecting the expression of the Cyclin genes png and piwi. Severe deficiency of jumu also induces the generation of lamellocytes through the activation of the Toll signaling pathway
